TAAR1 (trace amine associated receptor 1)
Signalling relations curated in SPIKE. Organism: Homo sapiens.

Member of: Rhodopsin-alpha (family)